ICK (ciliogenesis associated kinase 1)
Homo sapiens, Phospho.ELM

Substrates and sites (1):
- CILK1 (ciliogenesis associated kinase 1): Y159
